VCPIP1: pathway-derived functional interactions
Reactome functional interaction network. Organism: Homo sapiens.

- VCPIP1 is acted on by [catalysis] CDK1.